Pathway figure: CREB Mediates Prostaglandin F2Alpha-Induced MUC5AC Overexpression
Paper: CREB Mediates Prostaglandin F2α-Induced MUC5AC Overexpression. Wen-Cheng Chung, et al. J Immunol. ;182(4):2349-2356. PMC2756474, F7
Automatic matches of the figure's words to Homo sapiens gene names (unchecked): PGF, IL1B, MT-CO2, MUC5AC, IL1R1
Automatic matches of the figure's words to Mus musculus gene names (unchecked): Pgf, mt-Co2, Muc5ac

Caption: IL-1β, PGF2α and PGE2 activate CREB-regulated COX2 and MUC5AC gene expression through PKA or PKC mediated MAPK/RSK pathway. When synthesized, COX2 catalyzes the production of prostanoids, including PGE2 and PGF2α, which further stimulate their respective receptors and subsequent production of mucin and COX2 through the same pathways. After activation of IL-1β and PGF2α receptors (IL-1R1 and FP), the cytosolic signaling molecules are subsequently phosphorylated to the active state in the order of PKC, MEK, ERK, RSK, and followed by translocation of RSK into nucleus to activate CREB. The stimulation of PGE2 receptor (EP), which activates PKA pathway, also leads to CREB activation. The binding of activated CREB to CRE motif on MUC5AC and COX2 promoters triggers their expression.
